TIMELESS: pathway-derived functional interactions
Reactome functional interaction network. Organism: Homo sapiens.

- TIMELESS acts on [activation] CLOCK.
- TIMELESS is acted on by [activation] YWHAZ.
- TIMELESS is acted on by [expression control] E2F4.
- TIMELESS is functionally linked, without direction, to [same complex, same reaction, shared input] CRY2, PER1.
- TIMELESS is functionally linked, without direction, to [same complex, shared input] ATM, ATR, ATRIP, BARD1, BLM, BRCA1, BRIP1, CEP164, CHEK1, CLSPN, DNA2, EXO1, HUS1, KAT5, MRE11, NBN, RAD1, RAD17, RAD50, RAD9A, RAD9B, RBBP8, RFC2, RFC3, RFC4, RFC5, RHNO1, RMI1, RMI2, RPA1, RPA2, RPA3, TOP3A, TOPBP1, WRN.
- TIMELESS is functionally linked, without direction, to [same complex] TIPIN.
- TIMELESS is functionally linked, without direction, to [same reaction] BMAL1, CRY1, DELEC1, NR1D1, PER2.